# Myc proto-oncogene protein (MYC, UniProt P01106)

Organism: Homo sapiens

## Function
Transcription factor that binds DNA in a non-specific manner, yet also specifically recognizes the core sequence 5'-CAC[GA]TG-3'. Activates the transcription of growth-related genes.

## Regulation
Tyrosine-protein kinase JAK2 activates (+) Myc proto-oncogene protein